Type: protein
Organism: Homo sapiens

Targets:
- [this protein] is a component of Brain-specific SWI/SNF SMARCA2 variant (complex). PMID 11790558
- [this protein] is a component of Brain-specific SWI/SNF SMARCA4 variant (complex). PMID 11790558
- [this protein] is a component of Embryonic stem cell-specific SWI/SNF (complex). PMID 19279220
- [this protein] is a component of Muscle cell-specific SWI/SNF ARID1A variant (complex). PMID 11073988
- [this protein] is a component of Muscle cell-specific SWI/SNF ARID1B variant (complex). PMID 11073988
- [this protein] is a component of Muscle cell-specific SWI/SNF SMARCA4 variant (complex). PMID 11073988
- [this protein] is a component of Neural progenitor-specific SWI/SNF (complex). PMID 25195934
- [this protein] is a component of SWI/SNF ACTL6A-ARID1A-SMARCA2 variant (complex). PMID 30397315
- [this protein] is a component of SWI/SNF ACTL6B varian (complex). PMID 30397315
- [this protein] is a component of SWI/SNF complex (complex). PMID 15627498

Regulator: SMARCE1
Identifier: Q969G3
Protein name: SWI/SNF-related matrix-associated actin-dependent regulator of chromatin subfamily E member 1